Pentose and glucuronate interconversion in Oceanobacillus iheyensis (strain DSM 14371 / CIP 107618 / JCM 11309 / KCTC 3954 / HTE831)

Class: Carbohydrate metabolism

Member: Uronate isomerase, gene uxaC (OB0367), UniProt Q8CXN4, EC 5.3.1.12
  D-glucuronate = D-fructuronate [RHEA:13049]
  aldehydo-D-galacturonate = keto-D-tagaturonate [RHEA:27702]
  Evidence for the pathway: by sequence model
Member: Mannonate dehydratase, gene uxuA (OB3411), UniProt Q8EL21, EC 4.2.1.8
  D-mannonate = 2-dehydro-3-deoxy-D-gluconate + H2O [RHEA:20097]
  Cofactors: Fe(2+), Mn(2+)
  Function: Catalyzes the dehydration of D-mannonate.
  Evidence for the pathway: by sequence model
